# EGR3 (early growth response 3)

Organism: Homo sapiens
Source: OmniPath curated transcription factor targets

Targets, with the resources that list them (3):
- NAB2 (NGFI-A binding protein 2): CollecTRI, DoRothEA, ExTRI, GEREDB, JASPAR, SIGNOR, TRRUST; PMID 15171706, 18203138, 19706684, 20506119
- SPRY1 (sprouty RTK signaling antagonist 1): CollecTRI, DoRothEA, TRRUST; PMID 21826097
- CAT (catalase): CollecTRI, DoRothEA, TRRUST; PMID 1906159
